VID27 (SGD:S000005156)
GO-CAM causal activity model. Organism: Saccharomyces cerevisiae S288C.

Annotated activities:
- VID27 has no recorded biological process [no data found: GO_REF:0000015]
- VID27 has no recorded molecular function [no data found: GO_REF:0000015]
Other statements:
- VID27 (located in cytoplasm) [high throughput direct assay: PMID 14562095]